Pyrroloquinoline quinone biosynthesis in Xanthomonas campestris pv. campestris (strain 8004)

Class: Cofactor biosynthesis

Member: Coenzyme PQQ synthesis protein B, gene pqqB (XC_1172), UniProt Q4UXI1
  Function: May be involved in the transport of PQQ or its precursor to the periplasm.
  Evidence for the pathway: by sequence model
Member: Pyrroloquinoline-quinone synthase, gene pqqC (XC_1171), UniProt Q4UXI2, EC 1.3.3.11
  6-(2-amino-2-carboxyethyl)-7,8-dioxo-1,2,3,4,7,8-hexahydroquinoline-2,4-dicarboxylate + 3 O2 = pyrroloquinoline quinone + 2 H2O2 + 2 H2O + H(+) [RHEA:10692]
  Evidence for the pathway: by sequence model
Member: PqqA binding protein, gene pqqD (XC_1170), UniProt Q4UXI3
  Function: Functions as a PqqA binding protein and presents PqqA to PqqE, in the pyrroloquinoline quinone (PQQ) biosynthetic pathway.
  Evidence for the pathway: by sequence model
Member: PqqA peptide cyclase, gene pqqE (XC_1169), UniProt Q4UXI4, EC 1.21.98.4
  [PQQ precursor protein] + S-adenosyl-L-methionine = E-Y cross-linked-[PQQ precursor protein] + 5'-deoxyadenosine + L-methionine + H(+) [RHEA:56836]
  Cofactors: [4Fe-4S] cluster
  Evidence for the pathway: by sequence model
